Text mining of the figure suggests these Homo sapiens genes: CYP7A1, FGF19, CYP8B1, CYP27A1, PPARA, NPC1L1, BAS, VLDLR, LDLR, APOE, TG, GCA, PLTP, ANGPTL3, FAS, FOXA2, INSR
Text mining of the figure suggests these Mus musculus genes: Cyp7a1, Cyp8b1, Cyp27a1, Bmca, Ppara, Npc1l1, Bas, Vldlr, Ldlr, Apoe, Tg, Gca, Pltp, Angptl3, Cyp2c70, Acc, Fas, Foxa2, Insr, Kap, Glp1r, gs, Gs

Caption: BAs play central roles in orchestrating lipid and glucose metabolism. BAs are important metabolic regulators of lipids and glucose via targeting FXR and other nuclear receptors. BAs activate hepatic FXR–SHP pathway, preventing hepatic triglyceride (TG) accumulation via inhibiting hepatic lipogenesis by interfering with the promoters (carbohydrate response elements, ChOREs) of glucose-regulated genes and SREBP-1C. SREBP-1C induces acetyl CoA carboxylase (ACC), fatty acid synthase (FAS), and stearoyl CoA desaturase (SCD). In addition, FXR-SHP pathway acts on de novo cholesterol synthesis by inhibiting SREBP-2. FXR activation regulates cholesterol uptake by inhibiting PCSK9; alleviates the very low-density lipoprotein (VLDL) and TG secretion by repressing the expression of microsomal TG transfer protein (MTP); induces phospholipid transfer protein (PLTP) and angiopoietin-like protein 3 (ANGPTL3); promotes FA β-oxidation though engaging PPARα. Intestinal FXR activation leads to FGF15/19 secretion and thereby inhibiting expression of NPC1-like intracellular cholesterol transporter 1 (NPC1L1) in intestine and cholesterol absorption. In addition, FXR induces ApoE but suppresses hepatic ApoC-III expression and thus inhibiting lipoprotein lipase (LPL). For glucose metabolism, BA–FXR signaling inhibits gluconeogenesis and promotes glycogen synthesis by negative regulation of G6Pase and carbohydrate responsive element-binding protein (ChREBP). In intestinal L cells, BA–TGR5 signaling leads to GLP-1 expression and secretion, whereas BA–FXR signaling inhibits GLP-1 production. Activation of TGR5 in brown adipocytes positively regulates cAMP–D2 signaling pathway, promoting mitochondrial fission and beige remodeling of white adipose tissue as well as provoking FFAs release. FXR in β cell stimulates insulin secretion via KATP channel inhibition. TGR5 activation augmented a hyperglycemia-induced switch from glucagon to GLP-1 synthesis in islet α cells by GS/cAMP/PKA/cAMP-response element-binding protein-dependent activation of polycystin-1 (PC1) to promote glucose homeostasis.
Paper: Bile acid coordinates microbiota homeostasis and systemic immunometabolism in cardiometabolic diseases. Baoyi Guan, et al. Acta Pharm Sin B. 2022 May;12(5):2129-2149. PMC9136572, F2
Pathway figure: Bile acid coordinates microbiota homeostasis and systemic immunometabolism in cardiometabolic diseases
